Curated chemical-gene interactions, Comparative Toxicogenomics Database
Organism: Homo sapiens

Interactions in context:
- the compound inhibits the reaction [lipopolysaccharide, Escherichia coli O111 B4 results in increased expression of IL1B protein] (PMID 30924981)
- the compound inhibits the reaction [lipopolysaccharide, Escherichia coli O111 B4 results in increased expression of IL6 protein] (PMID 30924981)
- the compound inhibits the reaction [lipopolysaccharide, Escherichia coli O111 B4 results in increased phosphorylation of NFKBIA protein] (PMID 30924981)
- the compound inhibits the reaction [lipopolysaccharide, Escherichia coli O111 B4 results in increased phosphorylation of RELA protein] (PMID 30924981)
- the compound inhibits the reaction [lipopolysaccharide, Escherichia coli O111 B4 results in increased expression of RHO mRNA] (PMID 30924981)
- the compound inhibits the reaction [lipopolysaccharide, Escherichia coli O111 B4 results in increased expression of RHO protein] (PMID 30924981)
- the compound inhibits the reaction [lipopolysaccharide, Escherichia coli O111 B4 results in increased expression of ROCK1 mRNA] (PMID 30924981)
- the compound inhibits the reaction [lipopolysaccharide, Escherichia coli O111 B4 results in increased expression of ROCK1 protein] (PMID 30924981)
- the compound inhibits the reaction [lipopolysaccharide, Escherichia coli O111 B4 results in increased expression of ROCK2 mRNA] (PMID 30924981)
- the compound inhibits the reaction [lipopolysaccharide, Escherichia coli O111 B4 results in increased expression of ROCK2 protein] (PMID 30924981)
- the compound inhibits the reaction [lipopolysaccharide, Escherichia coli O111 B4 results in increased expression of TNF protein] (PMID 30924981)

Effects on cell and tissue processes:
- the compound inhibits the reaction [lipopolysaccharide, Escherichia coli O111 B4 results in decreased cellular metabolic process], in A549 Cells (PMID 30924981)
- the compound results in decreased cellular metabolic process, in HL-60 Cells (PMID 35447139)

Compound: alkannin (MeSH C018204)
